benzoyl-CoA degradation (BRENDA pathway; reactions matched in BKMS-react)

1. cyclohexa-1,5-diene-1-carbonyl-CoA + oxidized ferredoxin + 2 ADP + 2 phosphate = benzoyl-CoA + reduced ferredoxin + 2 ATP + 2 H2O
   enzyme: benzoyl-CoA reductase (EC 1.3.7.8)
   note: BadD,BadE,BadF,BadG   multi-step reaction; natural substrates, multi-step reaction, generic, protein
   ids: KEGG R02451; MetaCyc 1.3.99.15-RXN; BRENDA BR1225
2. 6-hydroxycyclohex-1-ene-1-carbonyl-CoA = cyclohexa-1,5-diene-1-carbonyl-CoA + H2O
   enzyme: cyclohexa-1,5-dienecarbonyl-CoA hydratase (EC 4.2.1.100)
   note: natural substrates
   ids: KEGG R05597; MetaCyc 4.2.1.100-RXN; BRENDA BR29123
3. 6-hydroxycyclohex-1-ene-1-carbonyl-CoA + NAD+ = 6-oxocyclohex-1-ene-1-carbonyl-CoA + NADH + H+
   enzyme: 6-hydroxycyclohex-1-ene-1-carbonyl-CoA dehydrogenase (EC 1.1.1.368)
   note: natural substrates
   ids: KEGG R05581; MetaCyc HADTHAUERA-RXN; BRENDA BR50929
4. 3 malonyl-CoA + benzoyl-CoA = 4 CoA + 2,4,6-trihydroxybenzophenone + 3 CO2
   enzyme: 2,3',4,6-tetrahydroxybenzophenone synthase (EC 2.3.1.151); 3,5-dihydroxybiphenyl synthase (EC 2.3.1.177); 2,4,6-trihydroxybenzophenone synthase (EC 2.3.1.220); chalcone synthase (EC 2.3.1.74) [Arabidopsis thaliana CHS; Bacillus subtilis subsp. subtilis str. 168 bcsA]
   note: natural substrates
   ids: KEGG R02447; MetaCyc RXN-7481; SABIO-RK 2381; BRENDA BR50414
5. cyclohex-1-ene-1-carbonyl-CoA + electron-transfer flavoprotein = cyclohex-1,5-diene-1-carbonyl-CoA + reduced electron-transfer flavoprotein
   enzyme: cyclohex-1-ene-1-carbonyl-CoA dehydrogenase (EC 1.3.8.10)
   note: natural substrates, protein
   ids: KEGG R09252; BRENDA BR50781
6. cyclohexane-1-carbonyl-CoA + electron-transfer flavoprotein = cyclohex-1-ene-1-carbonyl-CoA + reduced electron-transfer flavoprotein
   enzyme: cyclohexane-1-carbonyl-CoA dehydrogenase (electron-transfer flavoprotein) (EC 1.3.8.11)
   note: natural substrates, protein
   ids: BRENDA BR50782
7. 6-oxocyclohex-1-ene-1-carbonyl-CoA + 2 H2O = 3-hydroxypimeloyl-CoA
   enzyme: 6-oxocyclohex-1-ene-1-carbonyl-CoA hydratase (EC 3.7.1.21)
   note: two-step reaction (see R10696+R05593); natural substrates
   ids: KEGG R05594; MetaCyc OAHTHAUERA-RXN; BRENDA BR50994
8. 3-hydroxypimeloyl-CoA + NAD+ = 3-oxopimeloyl-CoA + NADH + H+
   enzyme: 3-hydroxypimeloyl-CoA dehydrogenase (EC 1.1.1.259); 3-hydroxyacyl-CoA dehydrogenase (EC 1.1.1.35) [Homo sapiens EHHADH, HSD17B10, HADH; Mus musculus Ehhadh, Hsd17b10, Hadh; Escherichia coli K-12 fadB, fadJ; Arabidopsis thaliana AIM1, MFP2; Bacillus subtilis subsp. subtilis str. 168 fadN]
   note: natural substrates
   ids: KEGG R05305; MetaCyc 1.1.1.259-RXN; BRENDA BR22610
Gene names in square brackets are Swiss-Prot proteins with that EC number.